Reaction: (2E)-2-Aminobut-2-enoate + H2O <=> L-Homoserine
KEGG reaction R13114

## Equation
(2E)-2-Aminobut-2-enoate + H2O <=> L-Homoserine

## Compounds
* H2O (C00001, H2O)
* L-Homoserine (C00263, C4H9NO3)
* (2E)-2-Aminobut-2-enoate (C22625, C4H7NO2)

## Enzymes
* canavanine-gamma-lyase (EC 4.4.1.43)

## Comment
* spontaneous
* the last step of three-step reaction (see R13115, R13112+R13113+R13114)
